A biochemical reaction

Equation
3-Oxo-3-ureidopropanoate + H2O <=> Malonate + Urea

Compounds
- H2O (C00001, H2O)
- Urea (C00086, CH4N2O)
- Malonate (C00383, C3H4O4)
- 3-Oxo-3-ureidopropanoate (C15607, C4H6N2O4)

Substrate-product pairs
- Malonate / 3-Oxo-3-ureidopropanoate (RC00090)
- Urea / 3-Oxo-3-ureidopropanoate (RC00811)

Pathways
- Pyrimidine metabolism (map00240)
- Metabolic pathways (map01100)

The reaction described above: 3-oxo-3-ureidopropanoate amidohydrolase (urea- and malonate-forming)
KEGG reaction R07629

Enzymes
- N-malonylurea hydrolase (EC 3.5.1.95)

Orthologs
- ureidomalonase (K19795)

Cross-references
- RHEA: 17364
